microRNA: mmu-miR-212-5p
Species: Mus musculus
Database: miRTarBase
Content: experimentally tested microRNA to target interactions; genes are those of the organism named

Weak evidence from HITS-CLIP, PMID 21258322 (16):
Samd8, Vmn1r58, Ftsj1, Prrc1, A130010J15Rik, Phf14, Mcmdc2, Itga4, Slc35g1, Cdk7, Itpripl2, Slc7a14, Ctla2a, Zdhhc9, Il27ra, Celf3

Weak evidence from HITS-CLIP, PMID 23597149 (1):
- Rictor (RPTOR independent companion of MTOR, complex 2)

Weak evidence from HITS-CLIP, PMID 25083871 (5):
Pik3c2a Pcdh15 Kremen2 Ddx11 Gabpb2
